Organism: Arabidopsis thaliana
Source: AraCyc PMN 17

Reaction steps:
1. dioxygen + α-linolenate => 13(S)-HpOTre (EC 1.13.11.12)
   enzyme: linolenate 13S-lipoxygenase, encoded by LOX4 (AT1G72520), LOX3 (AT1G17420); evidence: PMID 18949503, 17369372, 7567995. Note: The Arabidopsis genome has six predicted lipoxygenases. In vitro enzyme assay indicated that AtLOX-1 and AtLOX-5 are 9S-lipoxygenases which oxygenated both linoleate and linolenate with similar activities, whereas AtLOX-2, AtLOX-3, AtLOX-4 and AtLOX-6 are 13S-lipoxygenases with preferred activities towards linolenate [PMID 18949503]. Gene expression analysis suggested a role in lateral root development for AtLOX-1 and ATLOX-5 [PMID 17369372]. The absence of wound-induced jasmonic acid accumulation in LOX2 antisense plants indicated LOX2 is required for jasmonic acid synthesis [PMID 7567995].
   enzyme: linolenate 13S-lipoxygenase, encoded by LOX2 (AT3G45140), LOX6 (AT1G67560); located in chloroplast; evidence: PMID 18949503, 17369372, 7567995. Note: The Arabidopsis genome has six predicted lipoxygenases. In vitro enzyme assay indicated that AtLOX-1 and AtLOX-5 are 9S-lipoxygenases which oxygenated both linoleate and linolenate with similar activities, whereas AtLOX-2, AtLOX-3, AtLOX-4 and AtLOX-6 are 13S-lipoxygenases with preferred activities towards linolenate [PMID 18949503]. Gene expression analysis suggested a role in lateral root development for AtLOX-1 and ATLOX-5 [PMID 17369372]. The absence of wound-induced jasmonic acid accumulation in LOX2 antisense plants indicated LOX2 is required for jasmonic acid synthesis [PMID 7567995].
2. 13(S)-HpOTre => (9Z)-traumatin + (3Z)-hexenal (EC 4.2.1, 4.2.1)
   enzyme: hydroperoxide lyase, encoded by HPL1
3. linoleate + dioxygen => (13S)-HPODE (EC 1.13.11.12)
   enzyme: lonoleate 13S-lipoxygenase, encoded by LOX4 (AT1G72520); evidence: PMID 18949503, 17369372, 7567995. Note: The Arabidopsis genome has six predicted lipoxygenases. In vitro enzyme assay indicated that AtLOX-1 and AtLOX-5 are 9S-lipoxygenases which oxygenated both linoleate and linolenate with similar activities, whereas AtLOX-2, AtLOX-3, AtLOX-4 and AtLOX-6 are 13S-lipoxygenases with preferred activities towards linolenate [PMID 18949503]. Gene expression analysis suggested a role in lateral root development for AtLOX-1 and ATLOX-5 [PMID 17369372]. The absence of wound-induced jasmonic acid accumulation in LOX2 antisense plants indicated LOX2 is required for jasmonic acid synthesis [PMID 7567995].
   enzyme: linoleate 13S-lipoxygenase, encoded by LOX2 (AT3G45140), LOX6 (AT1G67560); located in chloroplast; evidence: PMID 18949503, 17369372, 7567995. Note: The Arabidopsis genome has six predicted lipoxygenases. In vitro enzyme assay indicated that AtLOX-1 and AtLOX-5 are 9S-lipoxygenases which oxygenated both linoleate and linolenate with similar activities, whereas AtLOX-2, AtLOX-3, AtLOX-4 and AtLOX-6 are 13S-lipoxygenases with preferred activities towards linolenate [PMID 18949503]. Gene expression analysis suggested a role in lateral root development for AtLOX-1 and ATLOX-5 [PMID 17369372]. The absence of wound-induced jasmonic acid accumulation in LOX2 antisense plants indicated LOX2 is required for jasmonic acid synthesis [PMID 7567995].
   enzyme: linoleate 13S-lipoxygenase, encoded by LOX3 (AT1G17420); evidence: PMID 18949503, 17369372, 7567995. Note: The Arabidopsis genome has six predicted lipoxygenases. In vitro enzyme assay indicated that AtLOX-1 and AtLOX-5 are 9S-lipoxygenases which oxygenated both linoleate and linolenate with similar activities, whereas AtLOX-2, AtLOX-3, AtLOX-4 and AtLOX-6 are 13S-lipoxygenases with preferred activities towards linolenate [PMID 18949503]. Gene expression analysis suggested a role in lateral root development for AtLOX-1 and ATLOX-5 [PMID 17369372]. The absence of wound-induced jasmonic acid accumulation in LOX2 antisense plants indicated LOX2 is required for jasmonic acid synthesis [PMID 7567995].
4. (13S)-HPODE => (9Z)-traumatin + 1-hexanal (EC 4.2.1, 4.2.1)
   enzyme: hydroperoxide lyase, encoded by HPL1
5. (9Z)-traumatin => traumatin
   no enzyme is linked to this step in the database
   follows step 2
6. traumatin + dioxygen => traumatate + H+ (spontaneous)
7. dioxygen + (9Z)-traumatin => 9-hydroperoxytraumatin (EC 1.13.11.12)
   no enzyme is linked to this step in the database
   follows step 2, 4
8. 9-hydroperoxytraumatin + (9Z)-traumatin => 9-hydroxy traumatin + 9,10-epoxy-12-oxododecanoate (EC 1.11.2.3)
   no enzyme is linked to this step in the database
9. (3Z)-hexenal => (E)-2-hexenal (spontaneous)
10. (E)-2-hexenal + NADPH + H+ <=> (E)-2-hexenol + NADP+ (EC 1.1.1.2)
   enzyme: trans-2-hexenal reductase, encoded by AT1G54870; evidence: PMID 21169366. Note: ChlADR is an aldehyde reductase (ADR) that catalyzes the reduction of the carbonyl groups on saturated and alpha,beta-unsaturated aldehydes with 5 or more carbons in vitro. It is a member of the short-chain dehydrogenase/reductase (SDR) family of proteins [PMID 21169366]. The N-terminal region of this protein directs GFP to the chloroplast where where ChlADR likely helps to maintain the photosynthetic process by detoxifying reactive carbonyls formed during lipid peroxidation [PMID 21169366]. Interestingly, in vitro this protein is also able to reduce cis-3-hexenal, a major plant volatile compound that contributes to green leaf odor, as well as methylglyoxal, an α-dicarbonyl compound that is produced during glycolysis, fatty acid metabolism, and protein metabolism [PMID 21169366]. A second chloroplastic ADR as well as two cytosolic ADRs (SDR2 and SDR1) in Arabidopsis thaliana col with similar enzymatic activity have also been characterized [PMID 21169366].
   enzyme: trans-2-hexenal reductase, encoded by SDR2 (AT2G24190); evidence: PMID 21169366. Note: CytADR is an aldehyde reductase (ADR) that catalyzes the reduction of the carbonyl groups on saturated and alpha,beta-unsaturated aldehydes with 5 or more carbons in vitro. It is a member of the short-chain dehydrogenase/reductase (SDR) family of proteins [PMID 21169366]. It is believed that this enzyme localizes to the cytosol like the closely-related ADR protein where they likely help to detoxify reactive carbonyls [PMID 21169366]. Interestingly, in vitro this protein is also able to reduce methylglyoxal, an α-dicarbonyl compound that may be produced during glycolysis, fatty acid metabolism, and protein metabolism [PMID 21169366]. Two chloroplastic (AT1G54870 and ChlADR) as well as a second cytosolic ADR in Arabidopsis thaliana with similar enzymatic activity have also been characterized [PMID 21169366].
   enzyme: trans-2-hexenal reducatase, encoded by ChlADR (AT3G04000); evidence: PMID 21169366. Note: ChlADR is an aldehyde reductase (ADR) that catalyzes the reduction of the carbonyl groups on saturated and alpha,beta-unsaturated aldehydes with 5 or more carbons in vitro. It is a member of the short-chain dehydrogenase/reductase (SDR) family of proteins [PMID 21169366]. The N-terminal region of this protein directs GFP to the chloroplast where where ChlADR likely helps to maintain the photosynthetic process by detoxifying reactive carbonyls formed during lipid peroxidation [PMID 21169366]. Interestingly, in vitro this protein is also able to reduce (3Z)-hexenal, a major plant volatile compound that contributes to green leaf odor, as well as methylglyoxal, an α-dicarbonyl compound that is produced during glycolysis, fatty acid metabolism, and protein metabolism [PMID 21169366]. A second chloroplastic ADR as well as two cytosolic ADRs (SDR2 and SDR1) in Arabidopsis thaliana with similar enzymatic activity have also been characterized [PMID 21169366].
   enzyme: trans-2-hexenal reductase, encoded by AKR4C9 (AT2G37770); located in chloroplast; evidence: PMID 19616008, 21169366. Note: ChlAKR / AKR4C9 is an NADPH-dependent aldo-keto reductase that can act on a wide range of substrates in vitro, including sugars, steroids, and aromatic and aliphatic aldehydes [PMID 19616008]. The enzyme could act both to reduce and oxidize compounds. For example, it reduced several carbonyls (C3, C17. C20) and oxidized hydroxyl group (C17) on ketosteroids [PMID 19616008]. When tested against saturated and unsaturated aldehydes and ketones in a separate study, it only showed activity with aldehydes [PMID 21169366]. Some representative reactions catalyzed by this enzyme in vitro are shown, but, many other substrates have not been depicted. GFP-tagged AKR localizes to the chloroplast where where this enzyme likely helps to maintain the photosynthetic process by detoxifying reactive carbonyls formed during lipid peroxidation [PMID 21169366]. It may cooperate with other enzymes in that organelle, including AOR and the ChlADRs, such as AT1G54870, which share some over-lapping substrates. In general, AKR might have higher efficiency for reducing the aldehyde group of most substrates compared to the ChlADRs [PMID 21169366]. Interestingly, in vitro this protein is also able to reduce methylglyoxal, an α-dicarbonyl compound that may be produced during glycolysis, fatty acid metabolism, and protein metabolism [PMID 21169366]. Transcript levels for this enzyme rise in response to a number of stresses, including osmotic and oxidative stress [PMID 19616008]. To date, the precise enzymatic reaction, or suite of reactions, catalyzed by AKR4C9 in planta have not been determined, but, there is evidence that this enzyme plays a detoxifying role in periods of stress.
   enzyme: trans-hexenal reductase, encoded by SDR1 (AT3G61220); located in cytosol; evidence: PMID 18599651, 21169366. Note: CytADR/SDR1 is an aldehyde reductase (ADR) that catalyzes the reduction of the carbonyl groups on saturated and alpha,beta-unsaturated aldehydes with 5 or more carbons in vitro. It also shows some in vitro reductase activity against menthone and dehydrogenase activity with neomenthol, however, these compounds are not likely to represent physiological substrates because they may not occur naturally in Arabidopsis thaliana [PMID 18599651]. CytADR is a member of the short-chain dehydrogenase/reductase (SDR) family of proteins [PMID 21169366]. When expressed in E.coli, this enzyme can be purified as a monomer [PMID 18599651]. GFP-tagged CytADR appears to localize to the cytoplasm where it likely helps to detoxify reactive carbonyls [PMID 21169366]. The enzyme might also play a role in various plant defense responses based on the aberrant phenotypes of sdr1 mutant plants [PMID 18599651]. Two chloroplastic ADRs, AT1G54870 and ChlADR, as well as a second putative cytosolic ADR in Arabidopsis thaliana with similar enzymatic activity have also been characterized [PMID 21169366].
   enzyme: alcohol dehydrogenase (NADP(+)), encoded by AT4G13180, AT3G03980
11. (3Z)-hexenal + NADH + H+ => (3Z)-hex-3-en-1-ol + NAD+
   no enzyme is linked to this step in the database
12. acetyl-CoA + (3Z)-hex-3-en-1-ol => (3Z)-hex-3-en-1-yl acetate + coenzyme A (EC 2.3.1.195)
   enzyme: (Z)-3-hexen-1-ol acetyltransferase, encoded by AT5G17540
   enzyme: (Z)-3-hexen-1-ol acetyltransferase, encoded by AT3G03480; evidence: PMID 12226525, 17163881. Note: Acetyl CoA:(Z)-3-hexen-1-ol acetyltransferase (CHAT) of Arabidopsis thaliana catalyzes the production of (3Z)-hex-3-en-1-yl acetate from (3Z)-hex-3-en-1-ol and acetyl-CoA [PMID 12226525]. The AT3G03480 gene of Arabidopsis thaliana was down-regulated by using an RNAi construct consisting of the last 452 nucleotides of the open reading frame. Reduced transcription correlated with reduced production of (3Z)-hex-3-en-1-yl acetate. Furthermore, mutants that were obtained by tDNA insertion into the gene produced no (3Z)-hex-3-en-1-yl acetate at all [PMID 17163881]. Partially purified protein behaved as a monomer with a size of 49 kDa. The AT3G03480 gene was cloned and expressed in E. coli with a His tag and the recombinant protein was purified. The enzyme was assayed with various substrate, and was shown to prefer primary, medium-chain-length, aliphatic alcohols. It had a very low activity with alcohols of more than 10 carbon atoms in length.

Genes (17): LOX4, LOX2, LOX6, LOX3, HPL1, AT1G54870, SDR2, AT3G04000, ChlAKR, SDR1, AT4G13180, AT3G03980, AT5G17540, CHAT, AT3G03350, AT3G05260, AKR4C10

This is the pathway traumatin and (Z)-3-hexen-1-yl acetate biosynthesis

Identifier: PWY-5410
Pathway class: Fatty Acid Derivative Biosynthesis
References: PMID 1221977, 11828481, 7567995, 9701595, 17791417, 16660762, 9727603, 11027649, 17163881

Summary:
Supporting evidence for this pathway in Arabidopsis thaliana col: Enzyme(s) that catalyzes one or more of the key reactions in this pathway were predicted in Arabidopsis thaliana col. Summary from MetaCyc: The concept of a plant wound hormone was first proposed in 1892. The wound hormone is a compound that stimulates cell division near a trauma site to form a protective callus and to heal the damaged tissue. A quantitative assay for measuring the activity of the wound hormone was developed in 1927, measuring renewal of the parenchymous lining of the seed chambers of immature bean pods. An active compound responsible for this activity was detected in 1937 and named traumatin for the Greek word trauma (wound) [PMID 17751236, 16653492]. However, two years later the authors reported that the compound is a dicarboxylic acid and renamed it accordingly as traumatic acid [PMID 17791417]. With the discovery of traumatin in 1979 it was realized that the latter is the actual natural wound hormone, and that traumatate is formed non-enzymatically by its oxidation in the presence of oxygen [PMID 16660762]. Traumatin is an oxidation product of polyunsaturated fatty acids in plant tissues, formed by the combined action of lipoxygenases and hydroperoxide lyases. Lipoxygenases (LOX) are ubiquitous enzymes in eukaryotes. Depending on the positional specificities, they are further classified as 9-LOX and 13-LOX, converting poly unsaturated fatty acids to 9-hydroperoxides and 13-hydroperoxides, respectively. In plants, most reported LOXs are 13-LOXs, which is important in the biosynthesis of the plant hormone jasmonic acid (see jasmonic acid biosynthesis). The hydroperoxide intermediates can be converted to aldehydes and oxoacids by hydroperoxide lyases (HPL). HPLs are divided into two groups, 9-HPL and 13-HPL, depending on their substrate preferences, either being 9-hydroperoxides, or 13-hydroperoxides. 13-HPL activity has been detected in many plants. The hydroperoxide lyase encoded by the HPL1 gene was shown to act on products of both LOX9 and LOX13, forming (9Z)-traumatin, which is subsequently converted to traumatin (though the final conversion step has not been described). (9Z)-traumatin was shown to be converted to 9-hydroxy traumatin via dioxygen + (9Z)-traumatin => 9-hydroperoxytraumatin [PMID 9727603], although a non-enzymatic mechanism was also proposed [PMID 11027649]. In addition, the aldehydes and alcohols produced by 13-HPL are often responsible for the flavors or odors of plants, for example the odor of cucumbers. One of the products of 13-HPL, (3Z)-hex-3-en-1-ol, is converted in a single reaction to (3Z)-hex-3-en-1-yl acetate, the major volatile released upon mechanical wounding of the leaves of Arabidopsis thaliana [PMID 17163881].
